Pathway: pentose phosphate pathway
Organism: Burkholderia pseudomallei (strain K96243)

Class: Carbohydrate degradation

Sub-pathway: D-ribose 5-phosphate from D-ribulose 5-phosphate (non-oxidative stage)
Step 1 of 1: Ribose-5-phosphate isomerase A, gene rpiA (BPSL1871), UniProt Q63TU6, EC 5.3.1.6
  aldehydo-D-ribose 5-phosphate = D-ribulose 5-phosphate [RHEA:14657]
  Evidence for the pathway: by sequence model

Sub-pathway: D-glyceraldehyde 3-phosphate and beta-D-fructose 6-phosphate from D-ribose 5-phosphate and D-xylulose 5-phosphate (non-oxidative stage)
Step 2 of 3: Transaldolase, gene tal (BPSL1095), UniProt Q63W00, EC 2.2.1.2
  D-sedoheptulose 7-phosphate + D-glyceraldehyde 3-phosphate = D-erythrose 4-phosphate + beta-D-fructose 6-phosphate [RHEA:17053]
  Location: Cytoplasm
  Function: Transaldolase involved in the non-oxidative phase in the pentose phosphate pathway. Catalyzes the reversible conversion of sedoheptulose-7-phosphate and D-glyceraldehyde 3-phosphate into erythrose-4-phosphate and beta-D-fructose 6-phosphate. Transaldolase is important for the balance of metabolites in the pentose-phosphate pathway.
  Evidence for the pathway: by sequence model
